MNXR198887: L-aspartate oxidase

Reaction: L-aspartate + MK-8 = Menaquinol 8 + Iminoaspartate + H(+)
Mass and charge balanced.
Compounds:
- L-aspartate (MNXM1364497; chebi:29991), C4H6NO4, charge -1, SMILES [NH3+][C@@H](CC(=O)[O-])C(=O)[O-]
- MK-8 (MNXM1370053; chebi:205208), C51H72O2, charge 0, SMILES CC(C)=CCCC(C)=CCCC(C)=CCCC(C)=CCCC(C)=CCCC(C)=CCCC(C)=CCCC(C)=CCC1=C(C)C(=O)C2=C(C=CC=C2)C1=O
- Menaquinol 8 (MNXM1368769; biggM:mql8), C51H74O2, charge 0, SMILES CC(C)=CCCC(C)=CCCC(C)=CCCC(C)=CCCC(C)=CCCC(C)=CCCC(C)=CCCC(C)=CCC1=C(O)C2=C(C=CC=C2)C(O)=C1C
- Iminoaspartate (MNXM1370455; biggM:iasp), C4H3NO4, charge -2, SMILES [H]/N=C(/CC(=O)[O-])C(=O)[O-]
- H(+) (MNXM1; mnx:PROTON), H, charge 1, SMILES [H+]

The same reaction in each source database:
- BiGG ASPO4 (L-aspartate oxidase): H+ + Iminoaspartate + Menaquinol 8 = L-Aspartate + Menaquinone 8
- BiGG ASPO4_1 (L-aspartate oxidase): Iminoaspartate + Menaquinol 8 = L-Aspartate + Menaquinone 8
